Left side:
- L-threonyl-L-serine [Thr-Ser zwitterion]: CHEBI:169954; formula C7H14N2O5, charge 0; SMILES C[C@@H](O)[C@H]([NH3+])C(=O)N[C@@H](CO)C(=O)[O-]
- H2O [water]: CHEBI:15377; formula H2O, charge 0; SMILES O
Right side:
- L-threonine [L-threonine zwitterion]: CHEBI:57926; formula C4H9NO3, charge 0; SMILES C[C@@H](O)[C@H]([NH3+])C(=O)[O-]
- L-serine [L-serine zwitterion]: CHEBI:33384; formula C3H7NO3, charge 0; SMILES [NH3+][C@@H](CO)C(=O)[O-]
Reaction SMILES (left to right): C[C@@H](O)[C@H]([NH3+])C(=O)N[C@@H](CO)C(=O)[O-].[H]O[H]>>C[C@@H](O)[C@H]([NH3+])C(=O)[O-].[NH3+][C@@H](CO)C(=O)[O-]
Status: approved, chemically balanced.

Enzymes curated in Swiss-Prot (5 proteins, 5 organisms):
- Mus musculus (Mouse): Cndp2, Cytosolic non-specific dipeptidase (Q9D1A2; physiological direction left-to-right; experimental; PMID:31587987)
- Bos taurus (Bovine): CNDP2, Cytosolic non-specific dipeptidase (Q3ZC84; physiological direction left-to-right; by similarity)
- Homo sapiens (Human): CNDP2, Cytosolic non-specific dipeptidase (Q96KP4; physiological direction left-to-right; by similarity)
- Pongo abelii (Sumatran orangutan) (Pongo pygmaeus abelii): CNDP2, Cytosolic non-specific dipeptidase (Q5R432; physiological direction left-to-right; by similarity)
- Rattus norvegicus (Rat): Cndp2, Cytosolic non-specific dipeptidase (Q6Q0N1; physiological direction left-to-right; by similarity)

Literature: PMID:31587987

These participants make up RHEA:67364: L-threonyl-L-serine + H2O = L-threonine + L-serine
Specific form of: an L-aminoacyl-L-amino acid + H2O = 2 an L-alpha-amino acid (RHEA:48940)
